Organism: Homo sapiens
Source: LOCATE, location

Members (15):
1. GUCY2C, ICAM2, KCND2, KCNJ10, NGFR, SCNN1A, SLC15A1, SLC16A1, SLC30A5, SLC34A2, SLC5A1, STXBP2, TSC2, UPK3A, VAMP8

Category: apical plasma membrane